Reaction: H+ + Reduced thioredoxin + O-Acetyl-L-serine + Thiosulfate <-> L-Cysteine + Acetate + Oxidized thioredoxin + Sulfite (SABIO-RK)